MNXR190916: Dihydrofolate reductase (NAD+)

Reaction: NADH (MNXM10) + H(+) (MNXM1) + 7,8-dihydrofolate (MNXM281) = (6S)-5,6,7,8-tetrahydrofolate (MNXM1103936) + NAD(+) (MNXM8)
Mass and charge balanced.
Compounds:
- NADH (MNXM10; chebi:57945), C21H27N7O14P2, charge -2, SMILES NC(=O)C1=CN([C@@H]2O[C@H](COP(=O)([O-])OP(=O)([O-])OC[C@H]3O[C@@H](N4C=NC5=C4N=CN=C5N)[C@H](O)[C@@H]3O)[C@@H](O)[C@H]2O)C=CC1
- H(+) (MNXM1; mnx:PROTON), H, charge 1, SMILES [H+]
- 7,8-dihydrofolate (MNXM281; chebi:57451), C19H19N7O6, charge -2, SMILES NC1=NC2=C(N=C(CNC3=CC=C(C(=O)N[C@@H](CCC(=O)[O-])C(=O)[O-])C=C3)CN2)C(=O)N1
- (6S)-5,6,7,8-tetrahydrofolate (MNXM1103936; chebi:57453), C19H21N7O6, charge -2, SMILES NC1=NC2=C(N[C@@H](CNC3=CC=C(C(=O)N[C@@H](CCC(=O)[O-])C(=O)[O-])C=C3)CN2)C(=O)N1
- NAD(+) (MNXM8; chebi:57540), C21H26N7O14P2, charge -1, SMILES NC(=O)C1=CC=C[N+]([C@@H]2O[C@H](COP(=O)([O-])OP(=O)([O-])OC[C@H]3O[C@@H](N4C=NC5=C4N=CN=C5N)[C@H](O)[C@@H]3O)[C@@H](O)[C@H]2O)=C1
EC numbers: 1.5.1.3 (dihydrofolate reductase)

The same reaction in each source database:
- BiGG DHFR2i (Dihydrofolate reductase (NAD+)): Nicotinamide adenine dinucleotide + 5,6,7,8-Tetrahydrofolate = 7,8-Dihydrofolate + H+ + Nicotinamide adenine dinucleotide - reduced
- KEGG R00936 (5,6,7,8-tetrahydrofolate:NAD+ oxidoreductase): Tetrahydrofolate + NAD+ <=> Dihydrofolate + NADH + H+
- SABIO-RK 1254: NAD+ + 5,6,7,8-Tetrahydrofolate = NADH + H+ + Dihydrofolate
- ModelSEED rxn00684 (5,6,7,8-tetrahydrofolate:NAD+ oxidoreductase; 5,6,7,8-Tetrahydrofolate:NAD+ oxidoreductase; R00936): NAD + Tetrahydrofolate = NADH + H+ + Dihydrofolate
- ModelSEED rxn32434 (5,6,7,8-Tetrahydrofolate:NAD+ oxidoreductase; 5,6,7,8-tetrahydrofolate:NAD+ oxidoreductase; rxn613_m): NADH + H+ + Dihydrofolate = NAD + Tetrahydrofolate
- VMH r0224: h + Nicotinamide adenine dinucleotide - reduced + 7,8-Dihydrofolate => Nicotinamide adenine dinucleotide + 5,6,7,8-Tetrahydrofolate
